Organism: Clostridium botulinum (strain Langeland / NCTC 10281 / Type F)

Sub-pathway: 7,8-dihydroneopterin triphosphate from GTP
Step 1 of 1: GTP cyclohydrolase 1, gene folE (CLI_1638), UniProt A7GDP1, EC 3.5.4.16
  GTP + H2O = 7,8-dihydroneopterin 3'-triphosphate + formate + H(+) [RHEA:17473]
  Evidence for the pathway: by sequence model

Pathway: 7,8-dihydroneopterin triphosphate biosynthesis (cofactor biosynthesis) in Clostridium botulinum (strain Langeland / NCTC 10281 / Type F).
